Level of organisation: Individual
Component: process egg quantity (VT:1000294), action decreased
Upstream events: Reduction, Vitellogenin accumulation into oocytes and oocyte growth/development; Decrease, Oogenesis; Reduction, Plasma vitellogenin concentrations; Impaired development of, Reproductive organs
Downstream events: Decrease, Population growth rate; Decreased, Population trajectory
Taxa (evidence): fathead minnow (high), Fundulus heteroclitus (high), Oryzias latipes (high)
Life stages: Adult, reproductively mature (high)
Sex: Female (high)

Name: Reduction, Cumulative fecundity and spawning
Key event 78, AOP-Wiki

Part of:
- Androgen receptor agonism leading to reproductive dysfunction (in repeat-spawning fish) (AOP 23, as key event)
- Aromatase inhibition leading to reproductive dysfunction (AOP 25, as key event)
- Estrogen receptor agonism leading to reproductive dysfunction (AOP 29, as key event)
- Estrogen receptor antagonism leading to reproductive dysfunction (AOP 30, as key event)
- Prolyl hydroxylase inhibition leading to reproductive dysfunction via increased HIF1 heterodimer formation (AOP 122, as adverse outcome)
- Unknown MIE leading to reproductive dysfunction via increased HIF-1alpha transcription (AOP 123, as adverse outcome)
- Deposition of energy leading to population decline via DNA strand breaks and follicular atresia (AOP 216, as adverse outcome)
- Deposition of energy leading to population decline via DNA strand breaks and oocyte apoptosis (AOP 238, as adverse outcome)
- Inhibition of thyroid peroxidase leading to impaired fertility in fish (AOP 271, as adverse outcome)
- Inhibition of 5α-reductase leading to decreased population growth rate via impaired fecundity in female fish (AOP 289, as key event)
- Deposition of energy leading to population decline via DNA oxidation and follicular atresia (AOP 299, as adverse outcome)
- Embryonic Activation of the AHR leading to Reproductive failure, via epigenetic down-regulation of GnRHR (AOP 310, as adverse outcome)
- Deposition of energy leading to population decline via DNA oxidation and oocyte apoptosis (AOP 311, as adverse outcome)
- Androgen receptor agonism leading to reproduction dysfunction （in zebrafish） (AOP 496, as key event)
- Estrogen receptor agonism leads to reduced fecundity via increased vitellogenin in the liver (AOP 537, as adverse outcome)
- Oxidative Stress in the Fish Ovary Leads to Reproductive Impairment via Reduced Vitellogenin Production (AOP 540, as key event)
- Aromatase inhibition leads to reproductive toxicity (including growth and developmental toxicity) in adult female zebrafish (AOP 549, as adverse outcome)

How it works:
Spawning refers to the release of eggs. Cumulative fecundity refers to the total number of eggs deposited by a female, or group of females over a specified period of time.

How it is measured or detected:
In laboratory-based reproduction assays (e.g., OECD Test No. 229; OECD Test No. 240), spawning and cumulative fecundity can be directly measured through daily observation of egg deposition and egg counts.
In some cases, fecundity may be estimated based on gonado-somatic index (OECD 2008).

Taxonomic applicability:
Cumulative fecundity and spawning can, in theory, be evaluated for any egg laying animal.

References:
- OECD 2008. Series on testing and assessment, Number 95. Detailed Review Paper on Fish Life-cycle Tests. OECD Publishing, Paris. ENV/JM/MONO(2008)22.
- OECD (2015), Test No. 240: Medaka Extended One Generation Reproduction Test (MEOGRT), OECD Publishing, Paris.
DOI: http://dx.doi.org/10.1787/9789264242258-en
- OECD. 2012a. Test no. 229: Fish short term reproduction assay. Paris, France:Organization for Economic Cooperation and Development.